Pathogenic alpha-synuclein transmission
alpha-Synuclein Pathology in Parkinson’s Disease and Related alpha-Synucleinopathies. Michael X. Henderson, et al. Neurosci Lett. ;709:134316-134316. PMC7014913, F2

Mechanisms of pathogenic alpha-synuclein transmission. This schematic of alpha-synuclein transmission demonstrates current hypotheses about the uptake (1), processing (2), escape (3) and release (4) of misfolded alpha-synuclein in a neuron. Astrocytes and microglia are shown in the background because they may also play critical roles in this process. Additionally, several of the shown cellular processes may occur in astrocytes and microglia as well. Extracellular alpha-synuclein can be taken up into neurons either through non-selective endocytosis or receptor-mediated endocytosis (1). In presynaptic terminals, the synaptic vesicle cycle that releases neurotransmitter may also promote uptake of extracellular alpha-synuclein, explaining the retrograde spread of alpha-synuclein pathology in animal models. Following uptake, misfolded alpha-synuclein is processed through the endo-lysosomal pathway (2). At this point, alpha-synuclein may be directly targeted back to the plasma membrane through recycling vesicles, or into multivesicular bodies. At some point in processing, alpha-synuclein seeds can escape the endolysosomal pathway and become free in the cytosol (3). This allows recruitment of endogenous, functional alpha-synuclein into fibrillar structures, a process which would be most devastating at the presynaptic terminal where alpha-synuclein levels are highest (3). Autophagy has the ability to degrade both cytosolic and vesicular alpha-synuclein through engulfment by the phagophore and subsequent fusion with the lysosome. Vesicles or multivesicular bodies containing alpha-synuclein can be targeted for exocytosis, possible to unburden the lysosomal degradation pathway. This leads to release of pathogenic alpha-synuclein from the neuron (4). The LB may provide an additional method of protection for neurons that cannot degrade all misfolded alpha-synuclein. Instead, they deposit it in juxtanuclear inclusions that keep alpha-synuclein from moving around in a more damaging form. Several genetic risk factors for PD encode proteins that are involved in parts of this alpha-synuclein processing pathway. LRRK2 has been implicated in several of the vesicular trafficking pathways. VPS35 may also interact with LRRK2 in vesicle trafficking. GBA1 is a lysosomal enzyme, and mutations may shift the flux through this system.

Automatic matches of the figure's words to Homo sapiens gene names (unchecked): LRRK2, VPS35, SNCA, GBA1
